Tpra1: innate immunity interactions
Curated in InnateDB. Organism: Mus musculus.

- Tpra1 interacts with Irf8 (physical association; Tpra1 dna). chromatin immunoprecipitation array, macrophage, ascites, PMID 21731497